A KEGG ortholog group

Functional classification
- KEGG Orthology (KO) > Brite Hierarchies > Protein families: genetic information processing > DNA replication proteins
- KEGG Orthology (KO) > Brite Hierarchies > Protein families: genetic information processing > DNA repair and recombination proteins
- Enzymes > 5. Isomerases > 5.6  Isomerases altering macromolecular conformation > 5.6.2  Enzymes altering nucleic acid conformation > 5.6.2.1  DNA topoisomerase
- DNA replication proteins > Prokaryotic type > DNA Topoisomerases
- DNA repair and recombination proteins > Prokaryotic type > DSBR (double strand breaks repair) > NHEJ (non-homologous end-joining) > SHIIR (short-homology-independent illegitimate recombination) > Facilitator

The ortholog described above: DNA topoisomerase I
KEGG ortholog K03168
Symbol: topA
EC: 5.6.2.1

Genes in model organisms
- Escherichia coli K-12 MG1655: topA
- Bacillus subtilis subsp. subtilis 168: topA
- Mycobacterium tuberculosis H37Rv: topA
- Pseudomonas aeruginosa PAO1: pslN, topA
- Synechocystis sp. PCC 6803: topA

Cross-references
- COG: COG0550 COG0551 COG1754
- GO: 0003917

References
- Tse-Dinh YC. Bacterial and archeal type I topoisomerases. Biochim Biophys Acta 1400:19-27 (1998) PMID:9748482
- Huang F and He ZG. Characterization of an interplay between a Mycobacterium tuberculosis MazF homolog, Rv1495 and its sole DNA topoisomerase I. Nucleic Acids Res 38:8219-30 (2010) doi:10.1093/nar/gkq737
